Organism: Homo sapiens
Source: UniProt tissue, tissue

Members (5):
CARD11, EBLN1, PLEKHO1, VIPR1, VIPR2

Category: MOLT-4